# Marseillevirus putative helicase
KEGG ortholog K26898

Functional classification
KEGG Orthology (KO) > Not Included in Pathway or Brite > Unclassified: genetic information processing > Viral proteins
